RHEA:13605: 2 L-ascorbate + O2 = 2 L-dehydroascorbate + 2 H2O

Left side:
- 2 x L-ascorbate: CHEBI:38290; formula C6H7O6, charge -1; SMILES O=C1O[C@H]([C@@H](O)CO)C([O-])=C1O
- O2 [dioxygen]: CHEBI:15379; formula O2, charge 0; SMILES O=O
Right side:
- 2 x L-dehydroascorbate: CHEBI:58539; formula C6H5O6, charge -1; SMILES O=C1O[C-]([C@@H](O)CO)C(=O)C1=O
- 2 x H2O [water]: CHEBI:15377; formula H2O, charge 0; SMILES O
Reaction SMILES (left to right): [H][C@]1([C@@H](O)CO)OC(=O)C(O)=C1[O-].[H][C@]1([C@@H](O)CO)OC(=O)C(O)=C1[O-].O=O>>O=C1O[C-]([C@@H](O)CO)C(=O)C1=O.O=C1O[C-]([C@@H](O)CO)C(=O)C1=O.[H]O[H].[H]O[H]
Status: approved, chemically balanced.
Comment: This reaction has been replaced by RHEA:30243
